A KEGG ortholog group

[Reactions catalysed]
- 2,4-Bis(acetamido)-2,4,6-trideoxy-beta-L-altropyranose + Phosphoenolpyruvate + H2O <=> Pseudaminic acid + Orthophosphate (R09841)

[Pathways]
- O-Antigen nucleotide sugar biosynthesis (map00541)
- Metabolic pathways (map01100)
- Biosynthesis of nucleotide sugars (map01250)

[Modules]
- CMP-Pse5Ac7Ac biosynthesis, UDP-GlcNAc => CMP-Pse5Ac7Ac (M01007)

[Functional classification]
- Enzymes > 2. Transferases > 2.5  Transferring alkyl or aryl groups, other than methyl groups > 2.5.1  Transferring alkyl or aryl groups, other than methyl groups (only sub-subclass identified to date) > 2.5.1.97  this ortholog

Name of this ortholog: pseudaminic acid synthase
KEGG ortholog K15898
Symbol: pseI, neuB3
EC: 2.5.1.97

[Cross-references]
- COG: COG2089

[References]
- Chou WK et al. Identification and characterization of NeuB3 from Campylobacter jejuni as a pseudaminic acid synthase. J Biol Chem 280:35922-8 (2005) doi:10.1074/jbc.M507483200
